# NADH dehydrogenase (Ubiquinone) 1 beta subcomplex, 8, 19kDa (gene NDUFB8, UniProt B0JYL9, BMDBP00962)

Organism: Bos taurus
Type: enzyme
General function: Involved in NADH dehydrogenase (ubiquinone) activity
Specific function: Accessory subunit of the mitochondrial membrane respiratory chain NADH dehydrogenase (Complex I), that is believed not to be involved in catalysis. Complex I functions in the transfer of electrons from NADH to the respiratory chain. The immediate electron acceptor for the enzyme is believed to be ubiquinone.

## Associated metabolites
Ubiquinone